Signaling events mediated by VEGFR1 and VEGFR2

Organism: Homo sapiens
Source: NCI-Nature Pathway Interaction Database vegfr1_2_pathway

Outcomes:
- regulation of vascular permeability: activators (+): beta catenin/NO/alpha catenin
- regulation of vascular permeability: activators (+): NO
- focal adhesion assembly: activators (+): VEGFR2 (dimer)/VEGFA (dimer)/Src/Shb {active}
- focal adhesion assembly: activators (+): FAK (PTK2) {active, O-phospho-L-serine at 372, O4'-phospho-L-tyrosine at 407}
- stress fiber assembly: activators (+): MAPKAPK2 {active}
- actin cytoskeleton reorganization: activators (+): VEGFR2 (dimer)/VEGFA (dimer)/Src/Shb {active}
- actin cytoskeleton reorganization: activators (+): VEGFR2 (dimer)/VEGFA (dimer)/TSAd {active}
- degradation: activators (+): NEDD4
- degradation: negative regulators: p38 alpha (AKAP1) {active, O-phospho-L-threonine at 180, O4'-phospho-L-tyrosine at 182}
- degradation: negative regulators: HGS
- degradation: negative regulators: NEDD4/GRB10
- angiogenesis: activators (+): NO
- oxygen and reactive oxygen species metabolic process: activators (+): VEGFR2 (dimer)/VEGFA (dimer)/IQGAP1 {active}
- cell proliferation: activators (+): BRAF {active}
- cell proliferation: activators (+): Erk1-2-active (MAPK3) {active}
- cell migration: activators (+): FAK/Vinculin {active, form 1}
- cell migration: activators (+): FAK/Vinculin {active, form 2}
- cell migration: activators (+): FAK/Paxillin {active}
- cell migration: activators (+): VEGFR2 (dimer)/VEGFA (dimer)/Src/Shb {active}
- cell migration: activators (+): VEGFR2 (dimer)/VEGFA (dimer)/IQGAP1 {active}

Steps (the source gives no order; links and order are inferred where one step's product is used by another):

(1)
Reaction: GRB2/GAB1 -> GRB2/GAB1 [plasma membrane]
Catalyst: VEGFR2 (dimer)/VEGFA (dimer) {active, form 3} [integral to membrane]
Where:
  GRB2/GAB1 = complex of GAB1, Grb2
  VEGFR2 (dimer)/VEGFA (dimer) {active, form 3} = complex of 2 VEGFR2 (KDR) {O4'-phospho-L-tyrosine at 801, O4'-phospho-L-tyrosine at 951, O4'-phospho-L-tyrosine at 1054, O4'-phospho-L-tyrosine at 1059, O4'-phospho-L-tyrosine at 1175, O4'-phospho-L-tyrosine at 1214, O4'-phospho-L-tyrosine at 1305, O4'-phospho-L-tyrosine at 1309, O4'-phospho-L-tyrosine at 1319}, 2 VEGFA
Evidence (PubMed): 17178724, 16787925
Followed by: step 2

(2)
Reaction: PI3K {form 2} -> PI3K {active, form 1} [plasma membrane]
Catalyst: GRB2/GAB1 [plasma membrane]
Where:
  PI3K {form 2} = complex of P110-alpha (PIK3CA), PIK3R1
  PI3K {active, form 1} = complex of P110-alpha (PIK3CA), PIK3R1
Evidence (PubMed): 19233262, 16787925, 8903320
Followed by: step 5

(3)
Reaction: ARF1/GDP {inactive} + GTP -> GDP + ARF1/GTP {active}
Catalyst: VEGFR2 (dimer)/VEGFA (dimer) {active, form 2} [integral to membrane]
Where:
  ARF1/GDP {inactive} = complex of ARF1, GDP
  ARF1/GTP {active} = complex of ARF1, GTP
  VEGFR2 (dimer)/VEGFA (dimer) {active, form 2} = complex of VEGFR2 (KDR) {O4'-phospho-L-tyrosine at 801, O4'-phospho-L-tyrosine at 951, O4'-phospho-L-tyrosine at 1054, O4'-phospho-L-tyrosine at 1059, O4'-phospho-L-tyrosine at 1175, O4'-phospho-L-tyrosine at 1214, O4'-phospho-L-tyrosine at 1305, O4'-phospho-L-tyrosine at 1309, O4'-phospho-L-tyrosine at 1319}, 2 VEGFA, VEGFR2 (KDR) {O4'-phospho-L-tyrosine at 951, O4'-phospho-L-tyrosine at 1054, O4'-phospho-L-tyrosine at 1059, O4'-phospho-L-tyrosine at 1175, O4'-phospho-L-tyrosine at 1214, O4'-phospho-L-tyrosine at 1305, O4'-phospho-L-tyrosine at 1309, O4'-phospho-L-tyrosine at 1319}
Evidence (PubMed): 20529868
Followed by: step 4

(4)
Reaction: PI3K {form 2} -> PI3K {active, form 1} [plasma membrane]
Catalyst: ARF1/GTP {active}
Evidence (PubMed): 20529868
Followed by: step 5

(5)
Reaction: PI-4-5-P2 -> PI-3-4-5-P3
Location: plasma membrane
Catalyst: PI3K {active, form 1}
Evidence (PubMed): 16787925
Followed by: step 8, step 6, step 12

(6) Transport with reaction
Reaction: GAB1 [cytoplasm] -> GAB1 {active} [plasma membrane]
Catalyst: PI-3-4-5-P3 [plasma membrane]
Evidence (PubMed): 17178724, 18936167, 21282639, 16787925
Followed by: step 7

(7)
Reaction: PI3K {form 2} -> PI3K {active, form 1} [plasma membrane]
Catalyst: GAB1 {active} [plasma membrane]
Evidence (PubMed): 19233262
Followed by: step 5

(8) Transport
Reaction: Akt1 [cytoplasm] -> Akt1 [plasma membrane]
Catalyst: PI-3-4-5-P3 [plasma membrane]
Followed by: step 9

(9)
Reaction: Akt1 -> Akt1 {active, O-phospho-L-threonine at 308}
Location: plasma membrane
Catalyst: PDK1/Src/Hsp90 {active, form 2}
Where:
  PDK1/Src/Hsp90 {active, form 2} = complex of HSP90 (HSP90AA1), Src, PDK1 (PDPK1)
Evidence (PubMed): 10376602, 11425855
Followed by: step 10, cell migration

(10)
Reaction: eNOS/Hsp90 {form 1} -> eNOS/Hsp90 {form 3}
Location: plasma membrane
Catalyst: Akt1 {active, O-phospho-L-threonine at 308}
Where:
  eNOS/Hsp90 {form 1} = complex of HSP90 (HSP90AA1), eNOS (NOS3)
  eNOS/Hsp90 {form 3} = complex of HSP90 (HSP90AA1), eNOS (NOS3) {active, O-phospho-L-serine at 1177}
Evidence (PubMed): 10376602, 10376603, 11425855
Followed by: step 11

(11)
Reaction: O2 + L-arginine [cytoplasm] + NADPH -> NO + L-citrulline + NADP
Catalyst: eNOS/Hsp90 {form 3} [plasma membrane]
Evidence (PubMed): 10908731, 10376602, 20529868, 10376603

(12)
Inputs: PI-3-4-5-P3
Location: plasma membrane
Evidence (PubMed): 9804796, 16787925, 14656735

(13) Complex assembly
Reaction: VEGFR2 (dimer)/VEGFA (dimer) {active, form 3} [integral to membrane] + HSP90 (HSP90AA1) + alphav/beta3 Integrin/Vitronectin [integral to membrane] -> VEGFR2 (dimer)/VEGFA (dimer)/Hsp90/alphav/beta3 Integrin/Vitronectin {active} [integral to membrane]
Where:
  alphav/beta3 Integrin/Vitronectin = complex of Vitronectin (VTN), beta3 Integrin (ITGB3), alphaV Integrin (ITGAV)
  VEGFR2 (dimer)/VEGFA (dimer)/Hsp90/alphav/beta3 Integrin/Vitronectin {active} = complex of HSP90 (HSP90AA1), Vitronectin (VTN), 2 VEGFR2 (KDR) {O4'-phospho-L-tyrosine at 801, O4'-phospho-L-tyrosine at 951, O4'-phospho-L-tyrosine at 1054, O4'-phospho-L-tyrosine at 1059, O4'-phospho-L-tyrosine at 1175, O4'-phospho-L-tyrosine at 1214, O4'-phospho-L-tyrosine at 1305, O4'-phospho-L-tyrosine at 1309, O4'-phospho-L-tyrosine at 1319}, beta3 Integrin (ITGB3), 2 VEGFA, alphaV Integrin (ITGAV)
Evidence (PubMed): 12820653, 10964931, 15247219, 10744763, 10022831, 16760434
Followed by: step 14

(14)
Reaction: RhoA/GDP {inactive} + GTP -> RhoA/GTP {active} + GDP
Catalyst: VEGFR2 (dimer)/VEGFA (dimer)/Hsp90/alphav/beta3 Integrin/Vitronectin {active} [integral to membrane]
Where:
  RhoA/GDP {inactive} = complex of GDP, RHOA
  RhoA/GTP {active} = complex of GTP, RHOA
Evidence (PubMed): 15247219
Followed by: step 15, cell migration

(15)
Reaction: ROCK1 -> ROCK1 {active}
Catalyst: RhoA/GTP {active}
Evidence (PubMed): 15247219
Followed by: step 16, cell migration

(16)
Reaction: FAK (PTK2) -> FAK (PTK2) {O-phospho-L-serine at 732}
Location: cytoplasm
Catalyst: ROCK1 {active}
Evidence (PubMed): 15247219, 10744763, 16760434, 9182576
Followed by: step 17

(17)
Reaction: FAK (PTK2) {O-phospho-L-serine at 732} -> FAK (PTK2) {active, O4'-phospho-L-tyrosine at 407, O-phospho-L-serine at 732}
Location: cytoplasm
Catalyst: Pyk2 (PTK2B) {active, O4'-phospho-L-tyrosine at 402}
Evidence (PubMed): 16760434, 9182576
Followed by: step 18, step 19

(18) Complex assembly
Reaction: paxillin (PXN) + FAK (PTK2) {active, O4'-phospho-L-tyrosine at 407, O-phospho-L-serine at 732} [cytoplasm] -> FAK/Paxillin {active}
Where:
  FAK/Paxillin {active} = complex of FAK (PTK2) {O4'-phospho-L-tyrosine at 407, O-phospho-L-serine at 732}, paxillin (PXN)
Evidence (PubMed): 15247219, 16760434, 9182576
Followed by: cell migration

(19) Complex assembly
Reaction: Vinculin (VCL) + FAK (PTK2) {active, O4'-phospho-L-tyrosine at 407, O-phospho-L-serine at 732} [cytoplasm] -> FAK/Vinculin {active, form 1}
Where:
  FAK/Vinculin {active, form 1} = complex of Vinculin (VCL), FAK (PTK2) {O4'-phospho-L-tyrosine at 407, O-phospho-L-serine at 732}
Evidence (PubMed): 15247219
Followed by: cell migration

(20) Transport with reaction
Reaction: PLCgamma1 (PLCG1) [cytoplasm] -> PLCgamma1 (PLCG1) {active, O4'-phospho-L-tyrosine at 775} [plasma membrane]
Catalyst: VEGFR1/2 (dimer)/VEGFA (dimer) {active} [integral to membrane]
Where:
  VEGFR1/2 (dimer)/VEGFA (dimer) {active} = complex of VEGFR2 (KDR) {O4'-phospho-L-tyrosine at 801, O4'-phospho-L-tyrosine at 951, O4'-phospho-L-tyrosine at 1054, O4'-phospho-L-tyrosine at 1059, O4'-phospho-L-tyrosine at 1175, O4'-phospho-L-tyrosine at 1214, O4'-phospho-L-tyrosine at 1305, O4'-phospho-L-tyrosine at 1309, O4'-phospho-L-tyrosine at 1319}, 2 VEGFA, VEGFR1 (FLT1) {O4'-phospho-L-tyrosine at 1053, O4'-phospho-L-tyrosine at 1169, O4'-phospho-L-tyrosine at 1213, O4'-phospho-L-tyrosine at 1242, O4'-phospho-L-tyrosine at 1327, O4'-phospho-L-tyrosine at 1333}
Evidence (PubMed): 11312102, 9398617
Followed by: step 26

(21) Complex assembly
Reaction: VEGFR2 (dimer)/VEGFA (dimer) {active, form 3} [integral to membrane] + VE-cadherin/beta catenin/alpha catenin {form 1} -> VEGFR2 (dimer)/VEGFA (dimer)/VE-cadherin/beta catenin/alpha catenin {active} [integral to membrane]
Where:
  VE-cadherin/beta catenin/alpha catenin {form 1} = complex of VE-cadherin (CDH5), beta catenin (CTNNB1), alpha catenin (CTNNA1)
  VEGFR2 (dimer)/VEGFA (dimer)/VE-cadherin/beta catenin/alpha catenin {active} = complex of 2 VEGFR2 (KDR) {O4'-phospho-L-tyrosine at 801, O4'-phospho-L-tyrosine at 951, O4'-phospho-L-tyrosine at 1054, O4'-phospho-L-tyrosine at 1059, O4'-phospho-L-tyrosine at 1175, O4'-phospho-L-tyrosine at 1214, O4'-phospho-L-tyrosine at 1305, O4'-phospho-L-tyrosine at 1309, O4'-phospho-L-tyrosine at 1319}, 2 VEGFA, beta catenin (CTNNB1), VE-Cadherin (CDH5), alpha catenin (CTNNA1)
Evidence (PubMed): 10428027
Followed by: step 22

(22)
Reaction: DEP1 (PTPRJ) -> DEP1 (PTPRJ) {active}
Catalyst: VEGFR2 (dimer)/VEGFA (dimer)/VE-cadherin/beta catenin/alpha catenin {active} [integral to membrane]
Evidence (PubMed): 18936167, 10428027
Followed by: step 24, step 23

(23)
Reaction: Src {inactive, O4'-phospho-L-tyrosine at 529} -> Src {active, O4'-phospho-L-tyrosine at 419}
Catalyst: DEP1 (PTPRJ) {active}
Evidence (PubMed): 18936167, 10428027
Followed by: step 51, step 53, step 55

(24)
Reaction: VEGFR2 (dimer)/VEGFA (dimer) {active, form 3} [integral to membrane] -> VEGFR2 (dimer)/VEGFA (dimer) {inactive, form 2}
Catalyst: DEP1 (PTPRJ) {active}
Where:
  VEGFR2 (dimer)/VEGFA (dimer) {inactive, form 2} = complex of 2 VEGFR2 (KDR), 2 VEGFA
Evidence (PubMed): 12771128, 18936167

(25) Transport with reaction
Reaction: PLCgamma1 (PLCG1) [cytoplasm] -> PLCgamma1 (PLCG1) {active, O4'-phospho-L-tyrosine at 775} [plasma membrane]
Catalyst: VEGFR2 (dimer)/VEGFA (dimer) {active, form 3} [integral to membrane]
Evidence (PubMed): 8903320, 11387210, 12598525, 21242968, 9398617, 17372230, 20592236, 9160888
Followed by: step 26

(26)
Reaction: PI-4-5-P2 [plasma membrane] -> IP3 + DAG
Catalyst: PLCgamma1 (PLCG1) {active, O4'-phospho-L-tyrosine at 775} [plasma membrane]
Evidence (PubMed): 12598525, 11312102, 9398617, 21282639, 8903320
Followed by: step 35, step 27

(27) Complex assembly
Reaction: Ca2+ [cytoplasm] + CaM -> CaM/Ca2+
Catalyst: DAG
Where:
  CaM/Ca2+ = complex of Ca2+, CaM
Evidence (PubMed): 21310919, 18221855, 12429574
Followed by: step 28, step 30

(28)
Reaction: CAMKK2 -> CAMKK2 {active}
Location: cytoplasm
Catalyst: CaM/Ca2+
Evidence (PubMed): 21310919, 18221855, 12429574
Followed by: step 29

(29)
Reaction: AMPKK1-AMPKK2 -> AMPKK1-AMPKK2-active {active}
Location: cytoplasm
Catalyst: CAMKK2 {active}
Where:
  AMPKK1-AMPKK2 = any of AMPKK2, AMPKK1
  AMPKK1-AMPKK2-active {active} = any of AMPKK1-active {active}, AMPKK2-active {active}
Evidence (PubMed): 20129920, 17276402, 17519230, 12429574
Followed by: step 34

(30) Complex assembly
Reaction: eNOS/Caveolin-1 [plasma membrane] -> Caveolin-1 (CAV1) + eNOS (NOS3) [plasma membrane]
Catalyst: CaM/Ca2+
Where:
  eNOS/Caveolin-1 = complex of Caveolin-1 (CAV1), eNOS (NOS3)
Evidence (PubMed): 11425855
Followed by: step 33, step 34, step 31

(31) Complex assembly
Reaction: PKA (PRKACA) + SHP2 (PTPN11) + eNOS (NOS3) [plasma membrane] + GAB1 [cytoplasm] -> GAB1/SHP2/PKA/eNOS {active}
Catalyst: VEGFR2 (dimer)/VEGFA (dimer) {active, form 3} [integral to membrane]
Where:
  GAB1/SHP2/PKA/eNOS {active} = complex of eNOS (NOS3) {active}, GAB1, SHP2 (PTPN11), PKA (PRKACA) {active}
Evidence (PubMed): 21282639
Followed by: step 32

(32)
Reaction: O2 + L-arginine [cytoplasm] + NADPH -> NO + L-citrulline + NADP
Catalyst: GAB1/SHP2/PKA/eNOS {active}
Evidence (PubMed): 21282639

(33) Complex assembly
Reaction: HSP90 (HSP90AA1) + eNOS (NOS3) [plasma membrane] -> eNOS/Hsp90 {form 2} [plasma membrane]
Where:
  eNOS/Hsp90 {form 2} = complex of HSP90 (HSP90AA1), eNOS (NOS3) {active}
Evidence (PubMed): 11425855

(34)
Reaction: eNOS (NOS3) -> eNOS (NOS3) {active, O-phospho-L-serine at 1177}
Location: plasma membrane
Catalyst: AMPKK1-AMPKK2-active {active} [cytoplasm]
Evidence (PubMed): 20129920, 12791703, 10025949

(35) Transport
Reaction: Ca2+ -> Ca2+ [cytoplasm]
Catalyst: IP3
Evidence (PubMed): 12598525, 9398617

(36) Complex assembly
Reaction: VEGFR2 (dimer)/VEGFA (dimer) {active, form 3} [integral to membrane] + NCK1-2/PAK2 + Fyn -> VEGFR2 (dimer)/VEGFA (dimer)/Fyn/NCK1-2/PAK2 {active} [integral to membrane]
Where:
  NCK1-2/PAK2 = complex of NCK1-2, PAK2
  NCK1-2 = any of NCK2, NCK1
  VEGFR2 (dimer)/VEGFA (dimer)/Fyn/NCK1-2/PAK2 {active} = complex of 2 VEGFR2 (KDR) {O4'-phospho-L-tyrosine at 801, O4'-phospho-L-tyrosine at 951, O4'-phospho-L-tyrosine at 1054, O4'-phospho-L-tyrosine at 1059, O4'-phospho-L-tyrosine at 1175, O4'-phospho-L-tyrosine at 1214, O4'-phospho-L-tyrosine at 1305, O4'-phospho-L-tyrosine at 1309, O4'-phospho-L-tyrosine at 1319}, PAK2 {O4'-phospho-L-tyrosine}, 2 VEGFA, Fyn {active, O4'-phospho-L-tyrosine at 420}, NCK1-2
Evidence (PubMed): 9600074, 17496149, 16966330
Followed by: step 37

(37)
Reaction: CDC42/GDP {inactive} + GTP -> CDC42/GTP {active} + GDP
Catalyst: VEGFR2 (dimer)/VEGFA (dimer)/Fyn/NCK1-2/PAK2 {active} [integral to membrane]
Where:
  CDC42/GDP {inactive} = complex of CDC42, GDP
  CDC42/GTP {active} = complex of CDC42, GTP
Evidence (PubMed): 14724572, 16966330
Followed by: step 38

(38)
Reaction: MKK3 (MAP2K3) -> MKK3 (MAP2K3) {active, O-phospho-L-serine at 218, O-phospho-L-threonine at 222}
Catalyst: CDC42/GTP {active}
Evidence (PubMed): 14724572, 11704645
Followed by: step 39

(39)
Reaction: p38 beta (MAPK11) -> p38 beta (MAPK11) {active, O-phospho-L-threonine at 180, O4'-phospho-L-tyrosine at 182}
Catalyst: MKK3 (MAP2K3) {active, O-phospho-L-serine at 218, O-phospho-L-threonine at 222}
Evidence (PubMed): 14724572, 11704645
Followed by: step 40

(40)
Reaction: MAPKAPK2 -> MAPKAPK2 {active}
Catalyst: p38 beta (MAPK11) {active, O-phospho-L-threonine at 180, O4'-phospho-L-tyrosine at 182}
Evidence (PubMed): 14724572
Followed by: stress fiber assembly

(41) Complex assembly
Reaction: VEGFR2 (dimer)/VEGFA (dimer) {active, form 3} + alphav/beta3 Integrin/Vitronectin -> VEGFR2 (dimer)/VEGFA (dimer)/alphav/beta3 Integrin/Vitronectin {active}
Location: integral to membrane
Where:
  VEGFR2 (dimer)/VEGFA (dimer)/alphav/beta3 Integrin/Vitronectin {active} = complex of Vitronectin (VTN), 2 VEGFR2 (KDR) {O4'-phospho-L-tyrosine at 801, O4'-phospho-L-tyrosine at 951, O4'-phospho-L-tyrosine at 1054, O4'-phospho-L-tyrosine at 1059, O4'-phospho-L-tyrosine at 1175, O4'-phospho-L-tyrosine at 1214, O4'-phospho-L-tyrosine at 1305, O4'-phospho-L-tyrosine at 1309, O4'-phospho-L-tyrosine at 1319}, 2 VEGFA, beta3 Integrin (ITGB3), alphaV Integrin (ITGAV)
Evidence (PubMed): 15247219
Followed by: step 42

(42)
Reaction: Src -> Src {active, O4'-phospho-L-tyrosine at 419}
Catalyst: VEGFR2 (dimer)/VEGFA (dimer)/alphav/beta3 Integrin/Vitronectin {active} [integral to membrane]
Evidence (PubMed): 15247219
Followed by: step 51, step 53, step 55

(43)
Reaction: VEGFR2 (dimer)/VEGFA (dimer) {active, form 3} -> VEGFR2 (dimer)/VEGFA (dimer) {active, form 4}
Location: integral to membrane
Where:
  VEGFR2 (dimer)/VEGFA (dimer) {active, form 4} = complex of 2 VEGFA, 2 VEGFR2 (KDR) {O4'-phospho-L-tyrosine at 801, O4'-phospho-L-tyrosine at 951, O4'-phospho-L-tyrosine at 1054, O4'-phospho-L-tyrosine at 1059, O4'-phospho-L-tyrosine at 1175, O-phospho-L-serine at 1190, O4'-phospho-L-tyrosine at 1214, O4'-phospho-L-tyrosine at 1305, O4'-phospho-L-tyrosine at 1309, O4'-phospho-L-tyrosine at 1319}
Evidence (PubMed): 21402774
Followed by: step 61, step 62, step 58

(44) Complex assembly
Reaction: VEGFR2 (dimer)/VEGFA (dimer) {active, form 3} [integral to membrane] + Src -> VEGFR2 (dimer)/VEGFA (dimer)/Src {active, form 1} [integral to membrane]
Where:
  VEGFR2 (dimer)/VEGFA (dimer)/Src {active, form 1} = complex of 2 VEGFR2 (KDR) {O4'-phospho-L-tyrosine at 801, O4'-phospho-L-tyrosine at 951, O4'-phospho-L-tyrosine at 1054, O4'-phospho-L-tyrosine at 1059, O4'-phospho-L-tyrosine at 1175, O4'-phospho-L-tyrosine at 1214, O4'-phospho-L-tyrosine at 1305, O4'-phospho-L-tyrosine at 1309, O4'-phospho-L-tyrosine at 1319}, 2 VEGFA, Src {O4'-phospho-L-tyrosine at 419}
Evidence (PubMed): 18569020, 19050761, 12509223
Followed by: step 45, step 48

(45)
Reaction: VEGFR2 (dimer)/VEGFA (dimer)/Src {active, form 1} -> VEGFR2 (dimer)/VEGFA (dimer)/Src {active, form 2}
Location: integral to membrane
Where:
  VEGFR2 (dimer)/VEGFA (dimer)/Src {active, form 2} = complex of 2 VEGFR2 (KDR) {O4'-phospho-L-tyrosine at 801, O4'-phospho-L-tyrosine at 951, O4'-phospho-L-tyrosine at 1054, O4'-phospho-L-tyrosine at 1059, O4'-phospho-L-tyrosine at 1173, O4'-phospho-L-tyrosine at 1175, O4'-phospho-L-tyrosine at 1214, O4'-phospho-L-tyrosine at 1305, O4'-phospho-L-tyrosine at 1309, O4'-phospho-L-tyrosine at 1319}, 2 VEGFA, Src {O4'-phospho-L-tyrosine at 419}
Evidence (PubMed): 19050761
Followed by: step 46

(46)
Reaction: IQGAP1 -> IQGAP1 {phosphorylated residue}
Location: cytoplasm
Catalyst: VEGFR2 (dimer)/VEGFA (dimer)/Src {active, form 2} [integral to membrane]
Evidence (PubMed): 19050761
Followed by: step 47

(47)
Reaction: BRAF -> BRAF {active}
Catalyst: IQGAP1 {phosphorylated residue} [cytoplasm]
Evidence (PubMed): 19050761
Followed by: cell proliferation

(48) Complex assembly
Reaction: Shb + VEGFR2 (dimer)/VEGFA (dimer)/Src {active, form 1} [integral to membrane] -> VEGFR2 (dimer)/VEGFA (dimer)/Src/Shb {active} [integral to membrane]
Where:
  VEGFR2 (dimer)/VEGFA (dimer)/Src/Shb {active} = complex of 2 VEGFR2 (KDR) {O4'-phospho-L-tyrosine at 801, O4'-phospho-L-tyrosine at 951, O4'-phospho-L-tyrosine at 1054, O4'-phospho-L-tyrosine at 1059, O4'-phospho-L-tyrosine at 1175, O4'-phospho-L-tyrosine at 1214, O4'-phospho-L-tyrosine at 1305, O4'-phospho-L-tyrosine at 1309, O4'-phospho-L-tyrosine at 1319}, 2 VEGFA, Shb {O4'-phospho-L-tyrosine at 114}, Src {O4'-phospho-L-tyrosine at 419}
Evidence (PubMed): 15026417
Followed by: focal adhesion assembly, cell migration, actin cytoskeleton reorganization

(49) Transport
Reaction: VEGFR2 (dimer)/VEGFA (dimer) {active, form 3} [integral to membrane] -> VEGFR2 (dimer)/VEGFA (dimer) {active, form 3} [endosome]
Catalyst: Dynamin 2/GTP {active}
Where:
  Dynamin 2/GTP {active} = complex of Dynamin 2 (DNM2), GTP
Evidence (PubMed): 16049137, 17855507
Followed by: step 50

(50)
Reaction: Src -> Src {active, O4'-phospho-L-tyrosine at 419}
Catalyst: VEGFR2 (dimer)/VEGFA (dimer) {active, form 3} [endosome]
Evidence (PubMed): 17855507
Followed by: step 51, step 53, step 55

(51)
Reaction: FAK (PTK2) -> FAK (PTK2) {active, O4'-phospho-L-tyrosine at 861}
Location: cytoplasm
Catalyst: Src {active, O4'-phospho-L-tyrosine at 419}
Evidence (PubMed): 15247219
Followed by: step 52

(52) Complex assembly
Reaction: Vinculin (VCL) + FAK (PTK2) {active, O4'-phospho-L-tyrosine at 861} [cytoplasm] -> FAK/Vinculin {active, form 2}
Where:
  FAK/Vinculin {active, form 2} = complex of Vinculin (VCL), FAK (PTK2) {O4'-phospho-L-tyrosine at 861}
Evidence (PubMed): 15247219
Followed by: cell migration

(53)
Reaction: GAB1 -> GAB1 {O4'-phospho-L-tyrosine}
Location: cytoplasm
Catalyst: Src {active, O4'-phospho-L-tyrosine at 419}
Evidence (PubMed): 18936167, 10428027
Followed by: step 54

(54)
Reaction: PI3K {form 2} -> PI3K {active, form 1}
Catalyst: GAB1 {O4'-phospho-L-tyrosine} [cytoplasm]
Evidence (PubMed): 18936167, 10428027

(55)
Reaction: Hsp90B (HSP90AB1) -> Hsp90B (HSP90AB1) {O4'-phospho-L-tyrosine at 301}
Catalyst: Src {active, O4'-phospho-L-tyrosine at 419}
Evidence (PubMed): 17855507
Followed by: step 56

(56) Complex assembly
Reaction: eNOS (NOS3) + Hsp90B (HSP90AB1) {O4'-phospho-L-tyrosine at 301} -> Hsp90B/eNOS {form 1}
Where:
  Hsp90B/eNOS {form 1} = complex of Hsp90B (HSP90AB1) {O4'-phospho-L-tyrosine at 301}, eNOS (NOS3)
Evidence (PubMed): 17855507

(57)
Reaction: VEGFR2 (dimer)/VEGFA (dimer) {active, form 3} -> VEGFR2 (dimer)/VEGFA (dimer) {active, form 4}
Location: integral to membrane
Evidence (PubMed): 21402774
Followed by: step 61, step 62, step 58

(58) Complex assembly
Reaction: VEGFR2 (dimer)/VEGFA (dimer) {active, form 4} [integral to membrane] + PKA (PRKACA) -> PKA (PRKACA) {active}
Catalyst: AKAP1
Evidence (PubMed): 21402774
Followed by: step 59

(59)
Reaction: MKK6 (MAP2K6) -> MKK6 (MAP2K6) {active, O-phospho-L-serine at 207, O-phospho-L-threonine at 211}
Catalyst: PKA (PRKACA) {active}
Evidence (PubMed): 21402774
Followed by: step 60

(60)
Reaction: p38 alpha (MAPK14) -> p38 alpha (MAPK14) {active, O-phospho-L-threonine at 180, O4'-phospho-L-tyrosine at 182}
Catalyst: MKK6 (MAP2K6) {active, O-phospho-L-serine at 207, O-phospho-L-threonine at 211}
Evidence (PubMed): 21402774
Followed by: cell proliferation

(61)
Reaction: VEGFR2 (dimer)/VEGFA (dimer) {active, form 4} -> VEGFR2 (dimer)/VEGFA (dimer) {active, form 1}
Location: integral to membrane
Catalyst: beta TrCP1 (FBXW11) {active}
Where:
  VEGFR2 (dimer)/VEGFA (dimer) {active, form 1} = complex of 2 VEGFA, 2 VEGFR2 (KDR) {ubiquitination, O4'-phospho-L-tyrosine at 801, O4'-phospho-L-tyrosine at 951, O4'-phospho-L-tyrosine at 1054, O4'-phospho-L-tyrosine at 1059, O4'-phospho-L-tyrosine at 1175, O-phospho-L-serine at 1190, O4'-phospho-L-tyrosine at 1214, O4'-phospho-L-tyrosine at 1305, O4'-phospho-L-tyrosine at 1309, O4'-phospho-L-tyrosine at 1319}
Evidence (PubMed): 21402774

(62)
Reaction: VEGFR2 (dimer)/VEGFA (dimer) {active, form 4} -> VEGFR2 (dimer)/VEGFA (dimer) {active, form 1}
Location: integral to membrane
Catalyst: beta TrCP1 (FBXW11) {active}
Evidence (PubMed): 21402774

(63) Complex assembly
Reaction: VEGFR2 (dimer)/VEGFA (dimer) {active, form 3} [integral to membrane] + Myoferlin + Dynamin 2/GTP {active} -> VEGFR2 (dimer)/VEGFA (dimer)/Myoferlin/Dynamin 2/GTP {active} [integral to membrane]
Where:
  VEGFR2 (dimer)/VEGFA (dimer)/Myoferlin/Dynamin 2/GTP {active} = complex of Dynamin 2 (DNM2), 2 VEGFR2 (KDR) {O4'-phospho-L-tyrosine at 801, O4'-phospho-L-tyrosine at 951, O4'-phospho-L-tyrosine at 1054, O4'-phospho-L-tyrosine at 1059, O4'-phospho-L-tyrosine at 1175, O4'-phospho-L-tyrosine at 1214, O4'-phospho-L-tyrosine at 1305, O4'-phospho-L-tyrosine at 1309, O4'-phospho-L-tyrosine at 1319}, 2 VEGFA, GTP, Myoferlin
Evidence (PubMed): 17702744
Followed by: step 64

(64) Complex assembly
Reaction: VEGFR2 (dimer)/VEGFA (dimer) {active, form 3} [integral to membrane] + Cbl -> VEGFR2 (dimer)/VEGFA (dimer)/CBL {active, form 2} [integral to membrane]
Negative regulators: VEGFR2 (dimer)/VEGFA (dimer)/Myoferlin/Dynamin 2/GTP {active} [integral to membrane]
Where:
  VEGFR2 (dimer)/VEGFA (dimer)/CBL {active, form 2} = complex of Cbl {active, O4'-phospho-L-tyrosine}, 2 VEGFR2 (KDR) {O4'-phospho-L-tyrosine at 801, O4'-phospho-L-tyrosine at 951, O4'-phospho-L-tyrosine at 1054, O4'-phospho-L-tyrosine at 1059, O4'-phospho-L-tyrosine at 1175, O4'-phospho-L-tyrosine at 1214, O4'-phospho-L-tyrosine at 1305, O4'-phospho-L-tyrosine at 1309, O4'-phospho-L-tyrosine at 1319}, 2 VEGFA
Evidence (PubMed): 17702744, 12649282
Followed by: step 65

(65)
Reaction: VEGFR2 (dimer)/VEGFA (dimer)/CBL {active, form 2} -> VEGFR2 (dimer)/VEGFA (dimer)/CBL {active, form 3}
Location: integral to membrane
Where:
  VEGFR2 (dimer)/VEGFA (dimer)/CBL {active, form 3} = complex of Cbl {active, O4'-phospho-L-tyrosine}, 2 VEGFA, 2 VEGFR2 (KDR) {ubiquitination, O4'-phospho-L-tyrosine at 801, O4'-phospho-L-tyrosine at 951, O4'-phospho-L-tyrosine at 1054, O4'-phospho-L-tyrosine at 1059, O4'-phospho-L-tyrosine at 1175, O4'-phospho-L-tyrosine at 1214, O4'-phospho-L-tyrosine at 1305, O4'-phospho-L-tyrosine at 1309, O4'-phospho-L-tyrosine at 1319}
Evidence (PubMed): 12649282
Followed by: step 66

(66) Transport
Reaction: VEGFR2 (dimer)/VEGFA (dimer)/CBL {active, form 3} [integral to membrane] -> VEGFR2 (dimer)/VEGFA (dimer)/CBL {active, form 3} [endosome]
Evidence (PubMed): 12649282
Followed by: step 67

(67) Transport
Reaction: VEGFR2 (dimer)/VEGFA (dimer)/CBL {active, form 3} [endosome] -> VEGFR2 (dimer)/VEGFA (dimer)/CBL {active, form 3} [lysosome]
Evidence (PubMed): 17702744, 12649282

(68)
Reaction: PKC delta (PRKCD) -> PKC delta (PRKCD) {active} [plasma membrane]
Catalyst: DAG (DAG1) | Ca2+ [cytoplasm]
Evidence (PubMed): 11171046, 15541367
Followed by: step 69

(69)
Reaction: RAF1 -> RAF1 {active}
Catalyst: PKC delta (PRKCD) {active} [plasma membrane]
Evidence (PubMed): 10327068, 12391145
Followed by: step 70

(70)
Reaction: MEK1-2 -> MEK1-2-active (MAP2K1) {active}
Catalyst: RAF1 {active}
Where:
  MEK1-2 = any of MEK1 (MAP2K1), MEK2 (MAP2K2)
  MEK1-2-active (MAP2K1) {active} = any of MEK1 (MAP2K1) {O-phospho-L-serine at 218, O-phospho-L-serine at 222}, MEK2 (MAP2K2) {O-phospho-L-serine at 222, O-phospho-L-serine at 226}
Evidence (PubMed): 10327068
Followed by: step 71

(71)
Reaction: Erk1-2 -> Erk1-2-active (MAPK3) {active}
Catalyst: MEK1-2-active (MAP2K1) {active}
Where:
  Erk1-2 = any of Erk1 (MAPK3), Erk2 (MAPK1)
  Erk1-2-active (MAPK3) {active} = any of Erk1 (MAPK3) {active, O-phospho-L-threonine at 201, O4'-phospho-L-tyrosine at 203}, Erk2 (MAPK1) {active, O-phospho-L-threonine at 182, O4'-phospho-L-tyrosine at 184}
Evidence (PubMed): 11704645
Followed by: cell migration, angiogenesis, cell proliferation

(72)
Reaction: PKC alpha (PRKCA) -> PKC alpha (PRKCA) {active} [plasma membrane]
Catalyst: Ca2+ [cytoplasm] | DAG (DAG1)
Evidence (PubMed): 12598525, 11704645, 8903320
Followed by: step 73

(73)
Reaction: Erk1-2 -> Erk1-2-active (MAPK3) {active}
Catalyst: PKC alpha (PRKCA) {active} [plasma membrane]
Evidence (PubMed): 11704645, 9160888, 8903320
Followed by: cell migration, angiogenesis, cell proliferation

(74)
Reaction: PKC beta2 (PRKCB) -> PKC beta2 (PRKCB) {active} [plasma membrane]
Catalyst: Ca2+ [cytoplasm] | DAG (DAG1)
Evidence (PubMed): 10327068, 8903320
Followed by: step 75

(75)
Reaction: Erk1-2 -> Erk1-2-active (MAPK3) {active}
Catalyst: PKC beta2 (PRKCB) {active} [plasma membrane]
Evidence (PubMed): 10327068, 8903320
Followed by: cell migration, angiogenesis, cell proliferation

(76) Complex assembly
Reaction: VEGFR2 (dimer)/VEGFA (dimer) {active, form 3} [integral to membrane] + Cbl -> VEGFR2 (dimer)/VEGFA (dimer)/CBL {active, form 1} [integral to membrane]
Where:
  VEGFR2 (dimer)/VEGFA (dimer)/CBL {active, form 1} = complex of 2 VEGFR2 (KDR) {O4'-phospho-L-tyrosine at 801, O4'-phospho-L-tyrosine at 951, O4'-phospho-L-tyrosine at 1054, O4'-phospho-L-tyrosine at 1059, O4'-phospho-L-tyrosine at 1175, O4'-phospho-L-tyrosine at 1214, O4'-phospho-L-tyrosine at 1305, O4'-phospho-L-tyrosine at 1309, O4'-phospho-L-tyrosine at 1319}, 2 VEGFA, Cbl
Evidence (PubMed): 12649282, 21242968, 17372230, 20592236
Followed by: step 77

(77)
Reaction: PLCgamma1 (PLCG1) -> PLCgamma1 (PLCG1) {inactive, ubiquitination}
Location: cytoplasm
Catalyst: VEGFR2 (dimer)/VEGFA (dimer)/CBL {active, form 1} [integral to membrane]
Evidence (PubMed): 21242968, 17372230, 20592236

(78) Complex assembly
Reaction: NO + VE-cadherin/beta catenin/alpha catenin {form 2} [adherens junction] -> beta catenin/NO/alpha catenin + VE-Cadherin (CDH5) [integral to membrane]
Where:
  VE-cadherin/beta catenin/alpha catenin {form 2} = complex of beta catenin (CTNNB1), VE-Cadherin (CDH5), alpha catenin (CTNNA1)
  beta catenin/NO/alpha catenin = complex of beta catenin (CTNNB1), NO, alpha catenin (CTNNA1)
Evidence (PubMed): 20705246
Followed by: regulation of vascular permeability

(79) Complex assembly
Reaction: VEGFR2 (dimer)/VEGFA (dimer) {active, form 3} [integral to membrane] + TSAd (SH2D2A) -> VEGFR2 (dimer)/VEGFA (dimer)/TSAd {active} [integral to membrane]
Where:
  VEGFR2 (dimer)/VEGFA (dimer)/TSAd {active} = complex of 2 VEGFR2 (KDR) {O4'-phospho-L-tyrosine at 801, O4'-phospho-L-tyrosine at 951, O4'-phospho-L-tyrosine at 1054, O4'-phospho-L-tyrosine at 1059, O4'-phospho-L-tyrosine at 1175, O4'-phospho-L-tyrosine at 1214, O4'-phospho-L-tyrosine at 1305, O4'-phospho-L-tyrosine at 1309, O4'-phospho-L-tyrosine at 1319}, 2 VEGFA, TSAd (SH2D2A) {O4'-phospho-L-tyrosine}
Evidence (PubMed): 15962004, 10692392
Followed by: actin cytoskeleton reorganization

(80) Complex assembly
Reaction: IQGAP1 [cytoplasm] + VEGFR2 (dimer)/VEGFA (dimer) {active, form 3} [integral to membrane] -> VEGFR2 (dimer)/VEGFA (dimer)/IQGAP1 {active} [integral to membrane]
Where:
  VEGFR2 (dimer)/VEGFA (dimer)/IQGAP1 {active} = complex of 2 VEGFR2 (KDR) {O4'-phospho-L-tyrosine at 801, O4'-phospho-L-tyrosine at 951, O4'-phospho-L-tyrosine at 1054, O4'-phospho-L-tyrosine at 1059, O4'-phospho-L-tyrosine at 1175, O4'-phospho-L-tyrosine at 1214, O4'-phospho-L-tyrosine at 1305, O4'-phospho-L-tyrosine at 1309, O4'-phospho-L-tyrosine at 1319}, 2 VEGFA, IQGAP1 {O4'-phospho-L-tyrosine at 172}
Evidence (PubMed): 15217908
Followed by: cell migration, oxygen and reactive oxygen species metabolic process

(81)
Reaction: VEGFR2 (dimer)/VEGFA (dimer) {active, form 3} -> VEGFR2 (dimer)/VEGFA (dimer) {inactive, form 1}
Location: integral to membrane
Catalyst: SHP1 (PTPN6) {active}
Where:
  VEGFR2 (dimer)/VEGFA (dimer) {inactive, form 1} = complex of 2 VEGFA, 2 VEGFR2 (KDR) {O4'-phospho-L-tyrosine at 801, O4'-phospho-L-tyrosine at 951, O4'-phospho-L-tyrosine at 1054, O4'-phospho-L-tyrosine at 1214, O4'-phospho-L-tyrosine at 1305, O4'-phospho-L-tyrosine at 1309, O4'-phospho-L-tyrosine at 1319}
Evidence (PubMed): 16337972, 18377662

(82)
Reaction: O2 + L-arginine [cytoplasm] + NADPH -> NO + L-citrulline + NADP
Catalyst: Hsp90B/eNOS {form 2}
Where:
  Hsp90B/eNOS {form 2} = complex of Hsp90B (HSP90AB1) {O4'-phospho-L-tyrosine at 301}, eNOS (NOS3) {active, O4'-phospho-L-tyrosine at 301}
Evidence (PubMed): 17855507

(83)
Reaction: VEGFR2 (dimer)/VEGFA (dimer) {active, form 3} -> VEGFR2 (dimer)/VEGFA (dimer)
Location: integral to membrane
Catalyst: TCPTP p45 (PTPN2) {active}
Activators (+): the process integrin-mediated signaling pathway
Where:
  VEGFR2 (dimer)/VEGFA (dimer) = complex of 2 VEGFA, 2 VEGFR2 (KDR) {O4'-phospho-L-tyrosine at 801, O4'-phospho-L-tyrosine at 951, O4'-phospho-L-tyrosine at 1175, O4'-phospho-L-tyrosine at 1305, O4'-phospho-L-tyrosine at 1309, O4'-phospho-L-tyrosine at 1319}
Evidence (PubMed): 18840653

(84)
Reaction: Fes -> Fes {active, O4'-phospho-L-tyrosine at 713}
Catalyst: VEGFR2 (dimer)/VEGFA (dimer) {active, form 3} [integral to membrane]
Evidence (PubMed): 12821150

(85) Complex assembly
Reaction: IQGAP1 [cytoplasm] + VEGFR2 (dimer)/VEGFA (dimer) {active, form 3} [integral to membrane] + VE-cadherin/beta catenin/alpha catenin {form 1} -> VEGFR2 (dimer)/VEGFA (dimer)/IQGAP1/VE-cadherin/beta catenin/alpha catenin {active} [integral to membrane]
Where:
  VEGFR2 (dimer)/VEGFA (dimer)/IQGAP1/VE-cadherin/beta catenin/alpha catenin {active} = complex of 2 VEGFR2 (KDR) {O4'-phospho-L-tyrosine at 801, O4'-phospho-L-tyrosine at 951, O4'-phospho-L-tyrosine at 1054, O4'-phospho-L-tyrosine at 1059, O4'-phospho-L-tyrosine at 1175, O4'-phospho-L-tyrosine at 1214, O4'-phospho-L-tyrosine at 1305, O4'-phospho-L-tyrosine at 1309, O4'-phospho-L-tyrosine at 1319}, 2 VEGFA, beta catenin (CTNNB1), VE-Cadherin (CDH5), alpha catenin (CTNNA1), IQGAP1
Evidence (PubMed): 10428027, 16763158

(86)
Reaction: O2 + L-arginine [cytoplasm] + NADPH -> NO + L-citrulline + NADP
Catalyst: eNOS (NOS3) {active, O-phospho-L-serine at 633, O-phospho-L-serine at 1177} [cytoplasm]
Evidence (PubMed): 10908731, 10376602, 12171920, 11978735, 10376603

Genes (67): AKAP1, AKT1, ARF1, BRAF, CAMKK2, CAV1, CBL, CDC42, CDH5, CTNNA1, CTNNB1, DAG1, DNM2, FBXW11, FES, FLT1, FYN, GAB1, GRB10, GRB2, HGS, HSP90AA1, HSP90AB1, IQGAP1, ITGAV, ITGB3, KDR, MAP2K1, MAP2K2, MAP2K3, MAP2K6, MAPK1, MAPK11, MAPK14, MAPK3, MAPKAPK2, MYOF, NCK1, NCK2, NEDD4, NOS3, P62158, PAK2, PDPK1, PIK3CA, PIK3R1, PLCG1, PRKACA, PRKCA, PRKCB, PRKCD, PTK2, PTK2B, PTPN11, PTPN2, PTPN6, PTPRJ, PXN, RAF1, RHOA, ROCK1, SH2D2A, SHB, SRC, VCL, VEGFA, VTN